# Lectin-4 (UniProt P24146, HMDBP13706); also called GS4, Lectin IV

Organism: Griffonia simplicifolia
Specific function: Lectin which has a strong affinity for both the Lewis b and y human blood-group determinants.
Domains: Lectin_legB (PF00139)

## Associated metabolites
Lewis b

## Gene Ontology
Molecular function: metal ion binding; carbohydrate binding

## References
PMID 8478943, PMID 2268264